Automatic matches of the figure's words to Homo sapiens gene names (unchecked): LBR, TMED7, LINC01194, FADD, ACY1, PRDX5, DGAT1

Caption: Distribution of storage compounds and WE biosynthetic pathways in the three domains of life. (A) Storage compounds described so far in eukaryotes and prokaryotes. The production of WE by archaea is described in this study. (B) Biosynthetic pathways to WE production. A long-chain fatty acid is activated to fatty acyl-coenzyme A (acyl-CoA) by a fatty acyl-CoA ligase (FadD). Part of the fatty acyl-CoA is reduced to the corresponding fatty alcohol by different types of fatty acyl-CoA reductases. FcrA is the fatty acyl-CoA reductase characterized in this study. WE synthesis is then catalyzed by the WE synthase WS/DGAT, which uses a fatty acyl-CoA as the activated substrate and a fatty alcohol as the acceptor molecule
Paper: Halophilic archaea produce wax esters and use an alternative fatty acyl-coenzyme A reductase for precursor synthesis. Vincent Grossi, et al. ISME J. 2025 Jan;19(1). PMC11948995, F1
Pathway figure: Distribution of storage compounds and WE biosynthetic pathways in the three domains of life
